A KEGG ortholog group

[Pathways]
Efferocytosis (map04148)

[Diseases]
Retinitis pigmentosa (H00527)

[Functional classification]
KEGG Orthology (KO) > Brite Hierarchies > Protein families: metabolism > Protein kinases
Enzymes > 2. Transferases > 2.7  Transferring phosphorus-containing groups > 2.7.10  Protein-tyrosine kinases > 2.7.10.1  receptor protein-tyrosine kinase
Protein kinases > Receptor tyrosine kinases (RTK) > AXL family

The ortholog described above: c-mer proto-oncogene tyrosine kinase
KEGG ortholog K05117
Symbol: MERTK, MER
EC: 2.7.10.1

[Genes in model organisms]
Homo sapiens (human): MERTK
Mus musculus (house mouse): Mertk
Rattus norvegicus (rat): Mertk
Danio rerio (zebrafish): mertka

[References]
Lemke G and Rothlin CV. Immunobiology of the TAM receptors. Nat Rev Immunol 8:327-36 (2008) doi:10.1038/nri2303
